1-chloro-4-(2,2-dichloro-1-(4-chlorophenyl)ethenyl)-3-(methylsulfonyl)benzene
Mus musculus, Comparative Toxicogenomics Database, MeSH C055238

1-chloro-4-(2,2-dichloro-1-(4-chlorophenyl)ethenyl)-3-(methylsulfonyl)benzene results in decreased activity of protein:
- Cyp11b1 (PMID 18651133)

Interactions in context:
- 1-chloro-4-(2,2-dichloro-1-(4-chlorophenyl)ethenyl)-3-(methylsulfonyl)benzene inhibits the reaction [Colforsin results in increased activity of CYP11B1 protein] (PMID 18651133)
- CYP11B1 protein results in increased metabolism of 1-chloro-4-(2,2-dichloro-1-(4-chlorophenyl)ethenyl)-3-(methylsulfonyl)benzene (PMID 19900470)
